Ctsb: innate immunity interactions
Curated in InnateDB. Organism: Mus musculus.

- Ctsb interacts with Irf8 (physical association; Ctsb dna). chromatin immunoprecipitation array, macrophage, ascites, PMID 21731497